Enzyme: sym-norspermidine synthase
EC 2.5.1.23
Class: Transferases > Transferring alkyl or aryl groups, other than methyl groups > Transferring alkyl or aryl groups, other than methyl groups (only sub-subclass identified to date)
Systematic name: S-adenosyl 3-(methylsulfanyl)propylamine:propane-1,3-diamine 3-aminopropyltransferase
Also called: S-adenosylmethioninamine:propane-1,3-diamine 3-aminopropyltransferase; S-adenosyl 3-(methylthio)propylamine:propane-1,3-diamine 3-aminopropyltransferase

[Reaction]
* S-adenosyl 3-(methylsulfanyl)propylamine + propane-1,3-diamine = S-methyl-5'-thioadenosine + bis(3-aminopropyl)amine

[Reactions in KEGG]
* S-Adenosylmethioninamine + 1,3-Diaminopropane <=> 5'-Methylthioadenosine + Norspermidine + H+ (R03271)

[Substrates]
* S-adenosyl 3-(methylsulfanyl)propylamine; propane-1,3-diamine

[Products]
* S-methyl-5'-thioadenosine; bis(3-aminopropyl)amine

[Comment]
* The enzyme has been originally characterized from the protist Euglena gracilis [1,2]. The enzyme from the archaeon Sulfolobus solfataricus can transfer the propylamine moiety from S-adenosyl 3-(methylsulfanyl)propylamine to putrescine, sym-norspermidine and spermidine with lower efficiency [3]. cf. EC 2.5.1.16 (spermidine synthase) and EC 2.5.1.22 (spermine synthase).

[History]
* EC 2.5.1.23 created 1983, modified 2013

[References]
* Aleksijevic A et al. Studies on polyamine biosynthesis in Euglena gracilis. Biochim Biophys Acta 565:199-207 (1979) PMID:116684
* Villanueva VR et al. Biosynthesis of polyamines in Euglena gracilis. Phytochemistry 19:787-790 (1980)
* Cacciapuoti G et al. Purification and characterization of propylamine transferase from Sulfolobus solfataricus, an extreme thermophilic archaebacterium. Eur J Biochem 161:263-71 (1986) PMID:3096734
